MERS-CoV cleaved Spike protein complex
Organism: Human betacoronavirus 2c EMC/2012
Complex Portal accession: CPX-5767
Assembly: Heterohexamer

Spike protein complex of the MERS coronavirus that binds to human receptor DPP4 (P27487). Cell entry via binding of Spike to the DPP4 receptor (CPX-5768) relies on two proteolytic cleavage events facilitated by host proteases, such as furin (P09958) and TMPRSS2 (O15393): the first cleavage occurs at the S1/S2 site, the second at the S2' site. Cleavage at the S1/S2 site can occur prior to exit from an infected cell or once bound to DPP4 on the surface of a new host cell. Cleavage at the S2' site occurs only on the surface of the new host cell. While furin is active in the Golgi and on the plasma membrane and can cleave Spike at both cleavage sites, TMPRSS2 only facilitates S2' cleavage on the plasma membrane. While cleaved Spike greatly enhances viral entry into the host cell, it is not strictly required for infection and not all Spike complexes on the viral surface are cleaved. Alternatively, virions can enter the cell via the endosomal pathway and the use of an alternative protease, e.g. cathepsin L (P07711). Some variants of Spike carry mutations in the furin cleavage site that increases the proportion of cleaved Spike complexes which is linked to a higher infectivity of these variants.

Properties: The Spike protein is cleaved by a host protease, e.g. furin (P09958), into S1 and S2 chains at the sequence motif R-X-R/K-R, where X can be any amino acid residue. The cleavage alters the conformation of Spike and, once bound to the host cell via its receptor DPP4 (CPX-5769), an S2' cleavage site is exposed to a second host protease, e.g. TMPRSS2 (O15393), on the cell surface of a new host cell. This second cleavage exposes a run of hydrophobic amino acids that rapidly buries itself in the host cell membrane. Next, the S1 domains appear to spontaneously dissociate from the complex while the S1/S2-S2' fragment remains an integral par of this complex. This allows the tightly packed S2 trimer to stretch out into a long central three-stranded coiled-coil which subsequently folds back onto itself to form a six-helix bundle structure. Acting like a SNARE complex, this forces the viral and cell membranes to fuse.

Gene Ontology: membrane (GO:0016020); positive regulation of viral entry into host cell (GO:0046598); membrane fusion (GO:0061025); receptor-mediated virion attachment to host cell (GO:0046813); viral envelope (GO:0019031); host cell surface receptor binding (GO:0046789)

Components:
S (UniProt K0BRG7), 3 copies
S processed chain (UniProt K0BRG7-PRO_5023435957), 3 copies

Disease: Coronavirus infectious disease [EFO:0007224]: results in infection in animals and humans, has material basis in coronaviruses, which are transmitted by droplet spread of respiratory secretions or transmitted by ingestion of contaminated food.
Comment: The UniProt Trembl entry only has a PRO chain for S2. Range for S1 taken from InterPro (IPR018548).
PDB structures: 6q05, 6q06, 6q04, 6q07
EMDB maps: EMD-20543, EMD-20542, EMD-20544, EMD-6706, EMD-20545
Evidence: physical interaction evidence used in manual assertion (ECO:0000353); intact:EBI-16040719
References: PMID 23831647, PMID 28393837, PMID 23486063, PMID 32288963, PMID 31792450